A KEGG ortholog group

Pathways
- mRNA surveillance pathway (map03015)

Functional classification
- KEGG Orthology (KO) > Brite Hierarchies > Protein families: genetic information processing > Messenger RNA biogenesis
- Messenger RNA biogenesis > Eukaryotic type > mRNA processing factors > 3' end processing > Cleavage and polyadenylation specificity factor (CPSF) complex

The ortholog described above: RNA end formation protein 2
KEGG ortholog K15543
Symbol: REF2

Genes in model organisms
- Saccharomyces cerevisiae (budding yeast): REF2

References
- Dheur S et al. Pti1p and Ref2p found in association with the mRNA 3' end formation complex direct snoRNA maturation. EMBO J 22:2831-40 (2003) doi:10.1093/emboj/cdg253
